MNXR171278: (E)-4-coumaroyl-CoA:(R)-3-(4-hydroxyphenyl)lactate CoA-transferase

Reaction: (E)-4-coumaroyl-CoA (MNXM1363816) + (2R)-2-hydroxy-3-(4-hydroxyphenyl)propanoate (MNXM988) = (E)-4-coumarate (MNXM1370019) + (R)-3-(4-hydroxyphenyl)lactoyl-CoA (MNXM746929)
Mass and charge balanced.
EC numbers: 2.8.3.17 (3-(aryl)acryloyl-CoA:(R)-3-(aryl)lactate CoA-transferase)

The same reaction in each source database:
- KEGG R12492 ((E)-4-coumaroyl-CoA:(R)-3-(4-hydroxyphenyl)lactate CoA-transferase): p-Coumaroyl-CoA + (R)-3-(4-Hydroxyphenyl)lactate <=> 4-Coumarate + (R)-3-(4-Hydroxyphenyl)lactoyl-CoA
- MetaCyc RXN-19897: (E)-4-coumaroyl-CoA + (R)-3-(4-hydroxyphenyl)lactate <=> 4-coumarate + (R)-3-(4-hydroxyphenyl)lactoyl-CoA
- Rhea 59248: (2R)-2-hydroxy-3-(4-hydroxyphenyl)propanoate + (E)-4-coumaroyl-CoA = (R)-3-(4-hydroxyphenyl)lactoyl-CoA + (E)-4-coumarate
- ModelSEED rxn46948: 4-Coumaroyl-CoA + (R)-3-(4-Hydroxyphenyl)lactate = 4-Coumarate + (R)-3-(4-hydroxyphenyl)lactoyl-CoA
